# ecotin
KEGG ortholog K08276
Symbol: eco

Functional classification:
KEGG Orthology (KO) > Brite Hierarchies > Protein families: metabolism > Peptidases and inhibitors
Peptidases and inhibitors > Peptidase inhibitors > Family I11: ecotin family

Genes in model organisms:
Escherichia coli K-12 MG1655: eco
Pseudomonas aeruginosa PAO1: eco

Cross-references:
COG: COG4574
GO: 0004867

References:
McGrath ME et al. The sequence and reactive site of ecotin. A general inhibitor of pancreatic serine proteases from Escherichia coli. J Biol Chem 266:6620-5 (1991) PMID:2007606
